Geranyl diphosphate biosynthesis: steps and enzymes across species

Class: Isoprenoid biosynthesis. Curated in 41 organisms.

Sub-pathway: geranyl diphosphate from dimethylallyl diphosphate and isopentenyl diphosphate
Step 1 of 1:
- Farnesyl pyrophosphate synthase (EC 2.5.1.10, 2.5.1.1), 16 proteins: isopentenyl diphosphate + dimethylallyl diphosphate = (2E)-geranyl diphosphate + diphosphate; isopentenyl diphosphate + (2E)-geranyl diphosphate = (2E,6E)-farnesyl diphosphate + diphosphate
- Geranylgeranyl pyrophosphate synthase (EC 2.5.1.-, 2.5.1.1, 2.5.1.29, 2.5.1.10), 11 proteins: isopentenyl diphosphate + dimethylallyl diphosphate = (2E)-geranyl diphosphate + diphosphate; isopentenyl diphosphate + (2E)-geranyl diphosphate = (2E,6E)-farnesyl diphosphate + diphosphate; isopentenyl diphosphate + (2E,6E)-farnesyl diphosphate = (2E,6E,10E)-geranylgeranyl diphosphate + diphosphate
- Trans-prenyltransferase (EC 2.5.1.-, 2.5.1.1, 2.5.1.29, 2.5.1.10), 5 proteins: isopentenyl diphosphate + dimethylallyl diphosphate = (2E)-geranyl diphosphate + diphosphate; isopentenyl diphosphate + (2E)-geranyl diphosphate = (2E,6E)-farnesyl diphosphate + diphosphate; isopentenyl diphosphate + (2E,6E)-farnesyl diphosphate = (2E,6E,10E)-geranylgeranyl diphosphate + diphosphate; isopentenyl diphosphate + (2E,6E,10E)-geranylgeranyl diphosphate = (2E,6E,10E,14E)-geranylfarnesyl diphosphate + diphosphate
- Farnesyl pyrophosphate synthase 2 (EC 2.5.1.10, 2.5.1.1), 4 proteins: isopentenyl diphosphate + dimethylallyl diphosphate = (2E)-geranyl diphosphate + diphosphate; isopentenyl diphosphate + (2E)-geranyl diphosphate = (2E,6E)-farnesyl diphosphate + diphosphate
- Farnesyl pyrophosphate synthase 1 (EC 2.5.1.10, 2.5.1.1), 3 proteins: isopentenyl diphosphate + dimethylallyl diphosphate = (2E)-geranyl diphosphate + diphosphate; isopentenyl diphosphate + (2E)-geranyl diphosphate = (2E,6E)-farnesyl diphosphate + diphosphate
- Geranylgeranyl pyrophosphate synthase, chloroplastic (EC 2.5.1.-, 2.5.1.1, 2.5.1.29, 2.5.1.10), 3 proteins: isopentenyl diphosphate + dimethylallyl diphosphate = (2E)-geranyl diphosphate + diphosphate; isopentenyl diphosphate + (2E)-geranyl diphosphate = (2E,6E)-farnesyl diphosphate + diphosphate; isopentenyl diphosphate + (2E,6E)-farnesyl diphosphate = (2E,6E,10E)-geranylgeranyl diphosphate + diphosphate
- Dimethylallyltranstransferase (EC 2.5.1.1), 2 proteins: isopentenyl diphosphate + dimethylallyl diphosphate = (2E)-geranyl diphosphate + diphosphate
- Geranylgeranyl pyrophosphate synthase (EC 2.5.1.29, 2.5.1.1, 2.5.1.10), 1 protein: isopentenyl diphosphate + dimethylallyl diphosphate = (2E)-geranyl diphosphate + diphosphate; isopentenyl diphosphate + (2E)-geranyl diphosphate = (2E,6E)-farnesyl diphosphate + diphosphate; isopentenyl diphosphate + (2E,6E)-farnesyl diphosphate = (2E,6E,10E)-geranylgeranyl diphosphate + diphosphate
- Farnesyl pyrophosphate synthase erg20 (EC 2.5.1.10, 2.5.1.1), 1 protein: isopentenyl diphosphate + dimethylallyl diphosphate = (2E)-geranyl diphosphate + diphosphate; isopentenyl diphosphate + (2E)-geranyl diphosphate = (2E,6E)-farnesyl diphosphate + diphosphate
- Farnesyl pyrophosphate synthase ERG20 (EC 2.5.1.10, 2.5.1.1), 1 protein: isopentenyl diphosphate + dimethylallyl diphosphate = (2E)-geranyl diphosphate + diphosphate; isopentenyl diphosphate + (2E)-geranyl diphosphate = (2E,6E)-farnesyl diphosphate + diphosphate
- Geranylgeranyl pyrophosphate synthase BTS1 (EC 2.5.1.-, 2.5.1.1, 2.5.1.29, 2.5.1.10), 1 protein: isopentenyl diphosphate + dimethylallyl diphosphate = (2E)-geranyl diphosphate + diphosphate; isopentenyl diphosphate + (2E)-geranyl diphosphate = (2E,6E)-farnesyl diphosphate + diphosphate; isopentenyl diphosphate + (2E,6E)-farnesyl diphosphate = (2E,6E,10E)-geranylgeranyl diphosphate + diphosphate
- Geranylgeranyl pyrophosphate synthase 7, chloroplastic (EC 2.5.1.-, 2.5.1.1, 2.5.1.29, 2.5.1.10), 1 protein: isopentenyl diphosphate + dimethylallyl diphosphate = (2E)-geranyl diphosphate + diphosphate; isopentenyl diphosphate + (2E)-geranyl diphosphate = (2E,6E)-farnesyl diphosphate + diphosphate; isopentenyl diphosphate + (2E,6E)-farnesyl diphosphate = (2E,6E,10E)-geranylgeranyl diphosphate + diphosphate
- Putative geranylgeranyl pyrophosphate synthase 8, chloroplastic (EC 2.5.1.-, 2.5.1.1, 2.5.1.29, 2.5.1.10), 1 protein: isopentenyl diphosphate + dimethylallyl diphosphate = (2E)-geranyl diphosphate + diphosphate; isopentenyl diphosphate + (2E)-geranyl diphosphate = (2E,6E)-farnesyl diphosphate + diphosphate; isopentenyl diphosphate + (2E,6E)-farnesyl diphosphate = (2E,6E,10E)-geranylgeranyl diphosphate + diphosphate
- Geranylgeranyl pyrophosphate synthase 10, mitochondrial (EC 2.5.1.-, 2.5.1.1, 2.5.1.29, 2.5.1.10), 1 protein: isopentenyl diphosphate + dimethylallyl diphosphate = (2E)-geranyl diphosphate + diphosphate; isopentenyl diphosphate + (2E)-geranyl diphosphate = (2E,6E)-farnesyl diphosphate + diphosphate; isopentenyl diphosphate + (2E,6E)-farnesyl diphosphate = (2E,6E,10E)-geranylgeranyl diphosphate + diphosphate
- Geranylgeranyl pyrophosphate synthase 11, chloroplastic (EC 2.5.1.-, 2.5.1.1, 2.5.1.29, 2.5.1.10), 1 protein: isopentenyl diphosphate + dimethylallyl diphosphate = (2E)-geranyl diphosphate + diphosphate; isopentenyl diphosphate + (2E)-geranyl diphosphate = (2E,6E)-farnesyl diphosphate + diphosphate; isopentenyl diphosphate + (2E,6E)-farnesyl diphosphate = (2E,6E,10E)-geranylgeranyl diphosphate + diphosphate
- Geranylgeranyl pyrophosphate synthase 12, chloroplastic (EC 2.5.1.-, 2.5.1.1, 2.5.1.29, 2.5.1.10), 1 protein: isopentenyl diphosphate + dimethylallyl diphosphate = (2E)-geranyl diphosphate + diphosphate; isopentenyl diphosphate + (2E)-geranyl diphosphate = (2E,6E)-farnesyl diphosphate + diphosphate; isopentenyl diphosphate + (2E,6E)-farnesyl diphosphate = (2E,6E,10E)-geranylgeranyl diphosphate + diphosphate
- Farnesyl pyrophosphate synthase 1, mitochondrial (EC 2.5.1.10, 2.5.1.1), 1 protein: isopentenyl diphosphate + dimethylallyl diphosphate = (2E)-geranyl diphosphate + diphosphate; isopentenyl diphosphate + (2E)-geranyl diphosphate = (2E,6E)-farnesyl diphosphate + diphosphate
- Geranylgeranyl pyrophosphate synthase 3, chloroplastic (EC 2.5.1.-, 2.5.1.1, 2.5.1.29, 2.5.1.10), 1 protein: isopentenyl diphosphate + dimethylallyl diphosphate = (2E)-geranyl diphosphate + diphosphate; isopentenyl diphosphate + (2E)-geranyl diphosphate = (2E,6E)-farnesyl diphosphate + diphosphate; isopentenyl diphosphate + (2E,6E)-farnesyl diphosphate = (2E,6E,10E)-geranylgeranyl diphosphate + diphosphate
- Geranylgeranyl pyrophosphate synthase 4 (EC 2.5.1.-, 2.5.1.10, 2.5.1.1, 2.5.1.29), 1 protein: isopentenyl diphosphate + dimethylallyl diphosphate = (2E)-geranyl diphosphate + diphosphate; isopentenyl diphosphate + (2E)-geranyl diphosphate = (2E,6E)-farnesyl diphosphate + diphosphate; isopentenyl diphosphate + (2E,6E)-farnesyl diphosphate = (2E,6E,10E)-geranylgeranyl diphosphate + diphosphate
- Geranylgeranyl pyrophosphate synthase 6, mitochondrial (EC 2.5.1.-, 2.5.1.1, 2.5.1.29, 2.5.1.10), 1 protein: isopentenyl diphosphate + dimethylallyl diphosphate = (2E)-geranyl diphosphate + diphosphate; isopentenyl diphosphate + (2E)-geranyl diphosphate = (2E,6E)-farnesyl diphosphate + diphosphate; isopentenyl diphosphate + (2E,6E)-farnesyl diphosphate = (2E,6E,10E)-geranylgeranyl diphosphate + diphosphate
- Heterodimeric geranylgeranyl pyrophosphate synthase large subunit 1, chloroplastic (EC 2.5.1.-, 2.5.1.1, 2.5.1.29, 2.5.1.10), 1 protein: isopentenyl diphosphate + dimethylallyl diphosphate = (2E)-geranyl diphosphate + diphosphate; isopentenyl diphosphate + (2E)-geranyl diphosphate = (2E,6E)-farnesyl diphosphate + diphosphate; isopentenyl diphosphate + (2E,6E)-farnesyl diphosphate = (2E,6E,10E)-geranylgeranyl diphosphate + diphosphate
- Heterodimeric geranylgeranyl pyrophosphate synthase large subunit 2 (EC 2.5.1.-, 2.5.1.1, 2.5.1.29, 2.5.1.10), 1 protein: isopentenyl diphosphate + dimethylallyl diphosphate = (2E)-geranyl diphosphate + diphosphate; isopentenyl diphosphate + (2E)-geranyl diphosphate = (2E,6E)-farnesyl diphosphate + diphosphate; isopentenyl diphosphate + (2E,6E)-farnesyl diphosphate = (2E,6E,10E)-geranylgeranyl diphosphate + diphosphate
- Geranylgeranyl pyrophosphate synthase 9, chloroplastic (EC 2.5.1.-, 2.5.1.1, 2.5.1.29, 2.5.1.10), 1 protein: isopentenyl diphosphate + dimethylallyl diphosphate = (2E)-geranyl diphosphate + diphosphate; isopentenyl diphosphate + (2E)-geranyl diphosphate = (2E,6E)-farnesyl diphosphate + diphosphate; isopentenyl diphosphate + (2E,6E)-farnesyl diphosphate = (2E,6E,10E)-geranylgeranyl diphosphate + diphosphate
- Farnesyl diphosphate synthase 1 (EC 2.5.1.1, 2.5.1.10), 1 protein: isopentenyl diphosphate + (2E)-geranyl diphosphate = (2E,6E)-farnesyl diphosphate + diphosphate; isopentenyl diphosphate + dimethylallyl diphosphate = (2E)-geranyl diphosphate + diphosphate
- Farnesyl diphosphate synthase 2 (EC 2.5.1.1, 2.5.1.10), 1 protein: isopentenyl diphosphate + (2E)-geranyl diphosphate = (2E,6E)-farnesyl diphosphate + diphosphate; isopentenyl diphosphate + dimethylallyl diphosphate = (2E)-geranyl diphosphate + diphosphate
- Probable farnesyl diphosphate synthase DDB_G0268742 (EC 2.5.1.10, 2.5.1.1), 1 protein: isopentenyl diphosphate + dimethylallyl diphosphate = (2E)-geranyl diphosphate + diphosphate; isopentenyl diphosphate + (2E)-geranyl diphosphate = (2E,6E)-farnesyl diphosphate + diphosphate
- Probable farnesyl diphosphate synthase DDB_G0278823 (EC 2.5.1.10, 2.5.1.1), 1 protein: isopentenyl diphosphate + dimethylallyl diphosphate = (2E)-geranyl diphosphate + diphosphate; isopentenyl diphosphate + (2E)-geranyl diphosphate = (2E,6E)-farnesyl diphosphate + diphosphate
- Farnesyl diphosphate synthase (EC 2.5.1.10, 2.5.1.1), 1 protein: isopentenyl diphosphate + dimethylallyl diphosphate = (2E)-geranyl diphosphate + diphosphate; isopentenyl diphosphate + (2E)-geranyl diphosphate = (2E,6E)-farnesyl diphosphate + diphosphate
- (2E,6E)-farnesyl diphosphate synthase (EC 2.5.1.10, 2.5.1.1), 1 protein: isopentenyl diphosphate + dimethylallyl diphosphate = (2E)-geranyl diphosphate + diphosphate; isopentenyl diphosphate + (2E)-geranyl diphosphate = (2E,6E)-farnesyl diphosphate + diphosphate
- Geranylgeranyl pyrophosphate synthase, chloroplastic/chromoplastic (EC 2.5.1.-, 2.5.1.1, 2.5.1.29, 2.5.1.10), 1 protein: isopentenyl diphosphate + dimethylallyl diphosphate = (2E)-geranyl diphosphate + diphosphate; isopentenyl diphosphate + (2E)-geranyl diphosphate = (2E,6E)-farnesyl diphosphate + diphosphate; isopentenyl diphosphate + (2E,6E)-farnesyl diphosphate = (2E,6E,10E)-geranylgeranyl diphosphate + diphosphate
- Geranylgeranyl pyrophosphate synthase D (EC 2.5.1.1, 2.5.1.29, 2.5.1.10), 1 protein: isopentenyl diphosphate + dimethylallyl diphosphate = (2E)-geranyl diphosphate + diphosphate; isopentenyl diphosphate + (2E)-geranyl diphosphate = (2E,6E)-farnesyl diphosphate + diphosphate; isopentenyl diphosphate + (2E,6E)-farnesyl diphosphate = (2E,6E,10E)-geranylgeranyl diphosphate + diphosphate
- Geranylgeranyl pyrophosphate synthase vniC (EC 2.5.1.-, 2.5.1.1, 2.5.1.29, 2.5.1.10), 1 protein: isopentenyl diphosphate + dimethylallyl diphosphate = (2E)-geranyl diphosphate + diphosphate; isopentenyl diphosphate + (2E)-geranyl diphosphate = (2E,6E)-farnesyl diphosphate + diphosphate; isopentenyl diphosphate + (2E,6E)-farnesyl diphosphate = (2E,6E,10E)-geranylgeranyl diphosphate + diphosphate
